Pathway: coenzyme A biosynthesis
Organism: Nostoc punctiforme (strain ATCC 29133 / PCC 73102)

Class: Cofactor biosynthesis

Sub-pathway: CoA from (R)-pantothenate
Step 4 of 5: Phosphopantetheine adenylyltransferase, gene coaD (Npun_R3950), UniProt B2J6C6, EC 2.7.7.3
  (R)-4'-phosphopantetheine + ATP + H(+) = 3'-dephospho-CoA + diphosphate [RHEA:19801]
  Cofactors: Mg(2+)
  Location: Cytoplasm
  Evidence for the pathway: by sequence model
